Organism: Escherichia coli
Category: Protein Pathway / Transport/Degradation; Cellular Response

## Steps
1. Ribosomal RNA small subunit methyltransferase A => Ribosomal RNA small subunit methyltransferase A (rsmA); in Cytosol
2. ApaG protein => Protein ApaG (apaG); in Cytosol
3. diadenosine tetraphosphatase => Bis(5'-nucleosyl)-tetraphosphatase [symmetrical] (apaH); in Cytosol
4. Promoter => peptidyl prolyl isomerase; survival protein SurA precursor; in Cytosol
5. peptidyl prolyl isomerase; survival protein SurA precursor => Chaperone surA (surA); in Cytosol
6. diadenosine tetraphosphatase => terminator; in Cytosol
7. pyridoxine and pyridoxal phosphate biosynthesis => 4-hydroxy-L-threonine phosphate dehydrogenase, NAD-dependent (pdxA); in Cytosol

## Regulation
Fis DNA-binding transcriptional dual regulator activates (+) pyridoxine and pyridoxal phosphate biosynthesis
Fis DNA-binding transcriptional dual regulator activates (+) Promoter

## Proteins
Ribosomal RNA small subunit methyltransferase A (rsmA, P06992); Bis(5'-nucleosyl)-tetraphosphatase [symmetrical] (apaH, P05637); 4-hydroxythreonine-4-phosphate dehydrogenase (pdxA, P19624); Protein ApaG (apaG, P62672); Chaperone surA (surA, P0ABZ6); DNA-binding protein Fis (fis, P0A6R3)

## Description
The surA-pdxA-rsmA-apaGH operon in E. coli contains five genes that are involved in various functions in the cell. DNA-binding protein Fis can bind to the promoter of this operon, allowing RNAP to bind and transcribe the operon. It can also bind to a promoter upstream of pdxA, and this promoter allows for transcription of the pdxA-rsmA transcription unit. The first gene, surA, encodes a chaperone protein that is involved in the proper folding of outer membrane proteins, and is essential for the formation of the bacteria's pilus. The second gene, pdxA, encodes for 4-hydroxythreonine-4-phosphate dehydrogenase, an envyme involved in the biosynthesis of pyridoxal 5'-phosphate. The third gene, rsmA, encodes ribosomal RNA small subunit methyltransfeerase A, a protein that methylates 16S rRNA, and may be important in the formation of 30S subunits of rRNA. The fourth gene, apaG, produces a protein with currently unknown function. The final gene, apaH, produces diadenosine tetraphosphatase, which hydrolyzes diadenosine tetraphosphatase into two molecules of ADP.

## References
PMID 17825319, PMID 2670894, PMID 2165476, PMID 1630901, PMID 9278503, PMID 3905517, PMID 3031429, PMID 2835774, PMID 2837762, PMID 1459953

Pathway: Operon: 16S Ribosomal RNA Modification & Chaperone (SMP0001891, PW001877)